Caption: Simplified representation of flowering-time regulation adapted from Amasino () and Fornara et al. (). The FLC-SVP complex represses FT in the leaf and SOC1 in the meristem and is regulated by FRI, vernalization, and the components of the autonomous pathway (e.g., LD). In short days FT expression remains low, whereas in long days FT is upregulated by CO and FT protein moves via the phloem (dashed line) from the leaf to the shoot apical meristem where it directly upregulates SOC1 and AP1. SOC1 upregulates AGL24 and LFY. LFY and AP1 are responsible for the production of floral meristems and are repressed by TFL1
Paper: The floral transition is not the developmental switch that confers competence for the Arabidopsis age-related resistance response to Pseudomonas syringae pv. tomato. Daniel C. Wilson, et al. Plant Mol Biol. 2013;83(3):235-246. PMC3777159, F1
Pathway figure: Simplified representation of flowering-time regulation adapted from Amasino () and Fornara et al
